AMP biosynthesis via de novo pathway in Escherichia coli O157:H7

Class: Purine metabolism

Sub-pathway: AMP from IMP
Step 1 of 2: Adenylosuccinate synthetase, gene purA (Z5784), UniProt P0A7D6, EC 6.3.4.4
  IMP + L-aspartate + GTP = N(6)-(1,2-dicarboxyethyl)-AMP + GDP + phosphate + 2 H(+) [RHEA:15753]
  Cofactors: Mg(2+)
  Location: Cytoplasm
  Evidence for the pathway: by sequence model
